a (3R)-3-isocyanyl-fatty acyl-adenylate (cpd44873) in ModelSEED biochemistry

formula C14H15N6O8PR, charge -1; SMILES *[C@H](CC(=O)OP(=O)([O-])OC[C@H]1O[C@@H](n2cnc3c(N)ncnc32)[C@H](O)[C@@H]1O)[N+]#[C-]

Synonyms: a (3R)-3-isocyano fatty acyl-adenylate

MetaCyc 3R-Isocyanyl-Fatty-Acyl-Adenylate

Formed in:
- ATP + 3 H+ + a (3R)-3-isocyanyl-fatty acid <=> PPi + a (3R)-3-isocyanyl-fatty acyl-adenylate (rxn60621)
Consumed in:
- ACP + a (3R)-3-isocyanyl-fatty acyl-adenylate <=> AMP + H+ (rxn57513)